UMP biosynthesis via de novo pathway in Picrophilus torridus (strain ATCC 700027 / DSM 9790 / JCM 10055 / NBRC 100828 / KAW 2/3)

Class: Pyrimidine metabolism

Sub-pathway: (S)-dihydroorotate from bicarbonate
Step 2 of 3: Aspartate carbamoyltransferase catalytic subunit, gene pyrB (PTO0965), UniProt Q6L0F2, EC 2.1.3.2
  carbamoyl phosphate + L-aspartate = N-carbamoyl-L-aspartate + phosphate + H(+) [RHEA:20013]
  Function: Catalyzes the condensation of carbamoyl phosphate and aspartate to form carbamoyl aspartate and inorganic phosphate, the committed step in the de novo pyrimidine nucleotide biosynthesis pathway.
  Evidence for the pathway: by sequence model

Sub-pathway: UMP from orotate
Step 1 of 2: Orotate phosphoribosyltransferase, gene pyrE (PTO0208), UniProt Q6L2K9, EC 2.4.2.10
  orotidine 5'-phosphate + diphosphate = orotate + 5-phospho-alpha-D-ribose 1-diphosphate [RHEA:10380]
  Cofactors: Mg(2+)
  Function: Catalyzes the transfer of a ribosyl phosphate group from 5-phosphoribose 1-diphosphate to orotate, leading to the formation of orotidine monophosphate (OMP).
  Evidence for the pathway: by sequence model
